A biochemical reaction

[Equation]
Fumarate + Coenzyme M + Coenzyme B <=> Succinate + Coenzyme M 7-mercaptoheptanoylthreonine-phosphate heterodisulfide

[Compounds]
* Succinate (C00042, C4H6O4)
* Fumarate (C00122, C4H4O4)
* Coenzyme M (C03576, C2H6O3S2)
* Coenzyme B (C04628, C11H22NO7PS)
* Coenzyme M 7-mercaptoheptanoylthreonine-phosphate heterodisulfide (C04832, C13H26NO10PS3)

[Substrate-product pairs]
* Coenzyme M / Coenzyme M 7-mercaptoheptanoylthreonine-phosphate heterodisulfide (RC00011)
* Coenzyme B / Coenzyme M 7-mercaptoheptanoylthreonine-phosphate heterodisulfide (RC00011)
* Succinate / Fumarate (RC00045)

[Pathways]
* Other carbon fixation pathways (map00720)
* Metabolic pathways (map01100)
* Biosynthesis of secondary metabolites (map01110)
* Microbial metabolism in diverse environments (map01120)
* Carbon metabolism (map01200)

[Modules]
* Incomplete reductive citrate cycle, acetyl-CoA => oxoglutarate (M00620)

Name of this reaction: fumarate CoM:CoB oxidoreductase (succinate forming)
KEGG reaction R10660

[Enzymes]
* 1.3.98.3 coproporphyrinogen dehydrogenase (EC 1.3.4.1)

[Orthologs]
* fumarate reductase (CoM/CoB) subunit A (tfrA, K18209)
* fumarate reductase (CoM/CoB) subunit B (tfrB, K18210)

[Cross-references]
* RHEA: 40238
